Curated chemical-gene interactions, Comparative Toxicogenomics Database
Organism: Homo sapiens

The compound affects the activity of protein:
- KCNH2 (PMID 15842772)

Compound: panaxadiol (MeSH C004564)
